A drug

Properties
  Formula: C18H21F3N6O2. HCl
  Exact mass: 446.1445
  Mol weight: 446.85

Efficacy
  Antineoplastic, Phosphatidylinositol 3-kinase inhibitor

Targets
  PIK3C

Pathways of the targets
  PI3K-Akt signaling pathway (hsa04151)
  Pathways in cancer (hsa05200)

Class
  Antineoplastic
  DG03139  PI3K inhibitor

Name of this drug: Buparlisib hydrochloride (JAN/USAN)
KEGG drug D10609

Classification
  Drug groups > Antineoplastic > DG03139  PI3K inhibitor > DG01823  Buparlisib
  Target-based classification of drugs > Enzymes > Transferases (EC2) > Phosphotransferase > PIK3C

Comment
  Chemical structure group: DG01823

Cross-references
  CAS: 1312445-63-8
  PubChem: 254741570
